A KEGG ortholog group

[Reactions catalysed]
- 5alpha-Androstane-3,17-dione + Acceptor <=> Androstenedione + Reduced acceptor (R01834)

[Pathways]
- Steroid degradation (map00984)
- Microbial metabolism in diverse environments (map01120)

[Functional classification]
- Enzymes > 1. Oxidoreductases > 1.3  Acting on the CH-CH group of donors > 1.3.99  With unknown physiological acceptors > 1.3.99.5  3-oxo-5alpha-steroid 4-dehydrogenase (acceptor)

Name of this ortholog: 3-oxo-5alpha-steroid 4-dehydrogenase
KEGG ortholog K16051
Symbol: tesI
EC: 1.3.99.5

[Cross-references]
- COG: COG1053
- GO: 0003865

[References]
- Florin C et al. Comamonas testosteroni 3-ketosteroid-delta 4(5 alpha)-dehydrogenase: gene and protein characterization. J Bacteriol 178:3322-30 (1996) PMID:8655514
- Horinouchi M et al. A new bacterial steroid degradation gene cluster in Comamonas testosteroni TA441 which consists of aromatic-compound degradation genes for seco-steroids and 3-ketosteroid dehydrogenase genes. Appl Environ Microbiol 69:4421-30 (2003) doi:10.1128/AEM.69.8.4421-4430.2003
- Horinouchi M et al. Steroid degradation genes in Comamonas testosteroni TA441: Isolation of genes encoding a Delta4(5)-isomerase and 3alpha- and 3beta-dehydrogenases and evidence for a 100 kb steroid degradation gene hot spot. J Steroid Biochem Mol Biol 122:253-63 (2010) doi:10.1016/j.jsbmb.2010.06.002
